Text mining of the figure suggests these Homo sapiens genes: SKI, SMURF2, SMAD2, SMAD3, SMAD4, SMAD7, VIM, SMURF1

Caption: The underlying mechanism of Losartan on the TGF-β/Smad pathway and the metabolomics in UUO mice. SKI can promote the expression of Smad7 and E3 ubiquitin ligases Smurf1 and Smurf2, promote the ubiquitination and degradation of the TGF-β/Smad signaling pathway, and improve the chances of lipid metabolism and amino acid metabolites, so as to achieve the prevention and treatment of renal fibrosis (created with BioRender.com).
Paper: Shenkang Injection for Treating Renal Fibrosis-Metabonomics and Regulation of E3 Ubiquitin Ligase Smurfs on TGF-β/Smads Signal Transduction. Junju Zou, et al. Front Pharmacol. 2022;13:849832. PMC9201572, F15
Pathway figure: Shenkang Injection for Treating Renal Fibrosis-Metabonomics and Regulation of E3 Ubiquitin Ligase Smurfs on TGFB/Smads Signal Transduction
